# CTNNBIP1
Organism: Homo sapiens
Identifier: Q9NSA3
Protein name: Beta-catenin-interacting protein 1

Regulation collected from pathway and interaction resources:
1. E2F1 (Transcription factor E2F1) induces transcription of CTNNBIP1 [DoRothEA-A, PAZAR, TFactS, TRRUST, DoRothEA confidence A; PMID 21310950, 21532622]
2. AR (Androgen receptor) regulates transcription of CTNNBIP1 [HTRIdb; PMID 20610535]
3. ESR2 (Estrogen receptor beta) regulates transcription of CTNNBIP1 [PAZAR; PMID 21235772]
4. FOXP3 (Forkhead box protein P3) regulates transcription of CTNNBIP1 [HTRIdb; PMID 20554955]
5. SMARCA4 (SWI/SNF-related matrix-associated actin-dependent regulator of chromatin subfamily A member 4) regulates transcription of CTNNBIP1 [PAZAR; PMID 19505939]
6. hsa-miR-200a-3p targets the mRNA of CTNNBIP1 [miRecords; PMID 19703993]
7. hsa-miR-215-5p targets the mRNA of CTNNBIP1 [miRTarBase; PMID 23554908]
8. hsa-miR-296-3p targets the mRNA of CTNNBIP1 [miRTarBase; PMID 32323769]
9. hsa-miR-29a-3p targets the mRNA of CTNNBIP1 [miRTarBase; PMID 38967721]
10. hsa-miR-29b targets the mRNA of CTNNBIP1 [miR2Disease, miRTarBase; PMID 23478036]
11. lincRNA-p21 acts on CTNNBIP1 [ncRDeathDB; PMID 24573322]
12. Binding partners, no direction known: APC [HINT, SPIKE; PMID 15327768, 33961781, 17145710]; BEND5 [HPRD, SPIKE; PMID 16189514, 17145710]; EPS8 [Cui2007, Wang]; JUP [HINT, HPRD, HuRI, IntAct, SPIKE; PMID 12408825, 17353931, 33961781, 16189514, 32296183]; PNMA2 [HINT, IntAct, SPIKE; PMID 17353931, 33961781, 17145710]

Intercellular roles and location: intracellular